The Tetra Spanning Protein 1 (Tts1) Family (TC 8.A.124)
=======================================================

Transporter Classification Database family. Class 8: Accessory Factors Involved in Transport; subclass 8.A: Auxiliary transport proteins. 3 transport systems.

8.A.124.1.1  The tetra spanning protein 1 Tts1, of the TMEM33 family; 279 aas and 4 TMSs.
Example: Tts1 of Schizosaccharomyces pombe [Fungi]
Protein: tts1 (Q9Y7Z5) - Tetra-spanning protein 1 - Schizosaccharomyces pombe (strain 972 / ATCC 24843) (Fission yeast) - 4 TMS - Golgi apparatus membrane / Multi-pass membrane protein

8.A.124.1.2  Tts1 homologue of 350 aas and 3 or 4 TMSs.
Example: TMEM33 family protein of Acanthamoeba castellanii [Amoebozoa]
Protein: ACA1_070800 (L8HG91) - Transmembrane protein 33 family protein, putative - Acanthamoeba castellanii str. Neff - 3 TMS

8.A.124.1.3  TMEM33 of 247 aas and 4 TMSs. Acts as a regulator of the tubular endoplasmic reticulum (ER) network. Suppresses the RTN3/4-induced formation of the ER tubules (Urade et al. 2014). Positively regulates PERK-mediated and IRE1-mediated unfolded protein response signaling (Sakabe et al. 2015).TMEM33 in mice regulates Ca2+ fluxes by interacting with the ion channel polycystin-2 (PC2) at the ER membrane, enhancing its opening over the whole physiological calcium range (Arhatte et al. 2019).
Example: TMEM33 of Homo sapiens
Protein: TMEM33 (P57088) - Transmembrane protein 33 - Homo sapiens (Human) - 3 TMS - Endoplasmic reticulum membrane / Multi-pass membrane protein